Candidate Homo sapiens genes, from OCR of the figure and alias matching: HRAS, KRAS, BRAF

Caption: RAS–extracellular signal‐regulated kinase (ERK) signalling pathway connecting pathogenetically the cardiofaciocutaneous (CFC), Costello and Noonan syndromes. Inactive HRAS and KRAS (green outline) are activated (red outline) by neurofibromin and SHP2. Red arrowheads, activation; black arrowheads, inhibition.
Paper: The cardiofaciocutaneous syndrome. A Roberts, et al. J Med Genet. 2006 Nov;43(11):833-842. PMC2563180, F3
Pathway figure: The cardiofaciocutaneous syndrome
